4-hydroxyphenylacetate degradation in Salmonella typhi

Class: Aromatic compound metabolism

Sub-pathway: pyruvate and succinate semialdehyde from 4-hydroxyphenylacetate
Step 1 of 7: 4-hydroxyphenylacetate 3-monooxygenase reductase component, gene hpaC (STY1130), UniProt Q8Z7Q5, EC 1.5.1.36
  a reduced flavin + NAD(+) = an oxidized flavin + NADH + 2 H(+) [RHEA:31303]
Step 7 of 7: 4-hydroxy-2-oxo-heptane-1,7-dioate aldolase, gene hpcH (STY1140), UniProt Q8Z7P9, EC 4.1.2.52
  4-hydroxy-2-oxoheptanedioate = succinate semialdehyde + pyruvate [RHEA:25788]
  Cofactors: a divalent metal cation
  Evidence for the pathway: by sequence model
